Organism: Rhizobium leguminosarum bv. trifolii (strain WSM2304)

Sub-pathway: L-isoleucine from 2-oxobutanoate
Step 2 of 4: Ketol-acid reductoisomerase (NADP(+)), gene ilvC (Rleg2_2492), UniProt B5ZVQ5, EC 1.1.1.86
  (2R)-2,3-dihydroxy-3-methylbutanoate + NADP(+) = (2S)-2-acetolactate + NADPH + H(+) [RHEA:22068]
  (2R,3R)-2,3-dihydroxy-3-methylpentanoate + NADP(+) = (S)-2-ethyl-2-hydroxy-3-oxobutanoate + NADPH + H(+) [RHEA:13493]
  Cofactors: Mg(2+)
  Evidence for the pathway: by sequence model
Step 3 of 4: Dihydroxy-acid dehydratase, gene ilvD (Rleg2_1361), UniProt B5ZZ62, EC 4.2.1.9
  (2R)-2,3-dihydroxy-3-methylbutanoate => 3-methyl-2-oxobutanoate + H2O [RHEA:24809]
  (2R,3R)-2,3-dihydroxy-3-methylpentanoate => (S)-3-methyl-2-oxopentanoate + H2O [RHEA:27694]
  Cofactors: [2Fe-2S] cluster, Mg(2+)
  Evidence for the pathway: by sequence model

Pathway: L-isoleucine biosynthesis (amino-acid biosynthesis) in Rhizobium leguminosarum bv. trifolii (strain WSM2304).
